Protein: MED12 (mediator complex subunit 12)
Species: Homo sapiens
Database: PhosphoSitePlus regulatory sites
Protein type: Nuclear receptor co-regulator; Transcription, coactivator/corepressor
UniProt: Q93074

Modified sites with a known effect (2):
- R1862 dimethylation: VDPYRPVrLPMQKLP | domain Med12-PQL | function: molecular association, regulation | process: transcription, inhibited | other binding: DNA (induced) | note: p21/WAF1 transcription | PMID 26601288
- R1912 dimethylation: VPQGQRLrQQLQQSQ | domain Med12-PQL | function: molecular association, regulation | process: transcription, inhibited | other binding: DNA (induced) | note: p21/WAF1 transcription | PMID 26601288
